Organism: Symbiobacterium thermophilum (strain DSM 24528 / JCM 14929 / IAM 14863 / T)

Sub-pathway: dimethylallyl diphosphate from (2E)-4-hydroxy-3-methylbutenyl diphosphate
Step 1 of 1: 4-hydroxy-3-methylbut-2-enyl diphosphate reductase, gene ispH (STH910), UniProt Q67QZ8, EC 1.17.7.4
  isopentenyl diphosphate + 2 oxidized [2Fe-2S]-[ferredoxin] + H2O = (2E)-4-hydroxy-3-methylbut-2-enyl diphosphate + 2 reduced [2Fe-2S]-[ferredoxin] + 2 H(+) [RHEA:24488]
  dimethylallyl diphosphate + 2 oxidized [2Fe-2S]-[ferredoxin] + H2O = (2E)-4-hydroxy-3-methylbut-2-enyl diphosphate + 2 reduced [2Fe-2S]-[ferredoxin] + 2 H(+) [RHEA:24825]
  Cofactors: [4Fe-4S] cluster
  Function: Catalyzes the conversion of 1-hydroxy-2-methyl-2-(E)-butenyl 4-diphosphate (HMBPP) into a mixture of isopentenyl diphosphate (IPP) and dimethylallyl diphosphate (DMAPP). Acts in the terminal step of the DOXP/MEP pathway for isoprenoid precursor biosynthesis.
  Evidence for the pathway: by sequence model

Pathway: dimethylallyl diphosphate biosynthesis (isoprenoid biosynthesis) in Symbiobacterium thermophilum (strain DSM 24528 / JCM 14929 / IAM 14863 / T).
